One subsystem of OptFlux repository model iMA871, a genome-scale metabolic model of an organism that the file does not name: 18 reactions and 58 genes.

1. NADH-ubiquinone oxidoreductase (nad5, nuo51, nd4L), EC 1.6.5.3
   Ubiquinone [mitochondria] + NADH_C21H29N7O14P2 [cytoplasm] => Ubiquinol [mitochondria] + NAD(+)_C21H27N7O14P2 [cytoplasm]
   Genes: ((((((((((((((((((g206795 and g55562) and g174046) and g207272) and g54674) and g213396) and g55011) and g37834) and g209689) and g208150) and g52695) and g207707) and g56863) and g208884) and g143222) and g208985) and g199481) and g56704) and g201966) and g201294

2. NADH-ubiquinone oxidoreductase (nad5, nuo51, nd4L), EC 1.6.5.3
   Ubiquinone + NADH_C21H29N7O14P2 => NAD(+)_C21H27N7O14P2 + Ubiquinol  (mitochondria)
   Genes: ((((((((((((((((((g206795 and g55562) and g174046) and g207272) and g54674) and g213396) and g55011) and g37834) and g209689) and g208150) and g52695) and g207707) and g56863) and g208884) and g143222) and g208985) and g199481) and g56704) and g201966) and g201294

3. Ubiquinol oxidase (mitochondrial alternative oxidase (aox))
   Ubiquinol + 0.5 Oxygen_O2 => Ubiquinone + H2O_H2O  (mitochondria)
   Genes: g47967

4. Mitochondrial membrane ATPase 1, EC 3.6.3.6
   3.88 Proton (energy metabolism) [mitochondria] + ATP_C10H16N5O13P3 [mitochondria] + H2O_H2O [mitochondria] => ADP_C10H15N5O10P2 [mitochondria] + Orthophosphate_H3O4P [mitochondria] + 3.88 Proton (energy metabolism) [cytoplasm]
   Genes: g201858

5. F1F0-ATPase complex, EC 3.6.3.14
   ADP_C10H15N5O10P2 [mitochondria] + Orthophosphate_H3O4P [mitochondria] + 3.88 Proton (energy metabolism) [cytoplasm] => 3.88 Proton (energy metabolism) [mitochondria] + ATP_C10H16N5O13P3 [mitochondria] + H2O_H2O [mitochondria]
   Genes: (((((((g36164 and g206061) and g196131) and g206734) and g138230) and g128507) and g211159) and g214565) and g204982

6. ADP/ATP translocase
   ATP_C10H16N5O13P3 [mitochondria] + Orthophosphate_H3O4P [cytoplasm] + H2O_H2O [mitochondria] + Proton (energy metabolism) [cytoplasm] + ADP_C10H15N5O10P2 [cytoplasm] => Proton (energy metabolism) [mitochondria] + H2O_H2O [cytoplasm] + ADP_C10H15N5O10P2 [mitochondria] + Orthophosphate_H3O4P [mitochondria] + ATP_C10H16N5O13P3 [cytoplasm]
   Genes: g212044

7. Inorganic diphosphatase, EC 3.6.1.1
   H2O_H2O [cytoplasm] + Pyrophosphate_H4O7P2 [mitochondria] => 2 Orthophosphate_H3O4P [mitochondria]
   Genes: g207331

8. Inorganic diphosphatase, EC 3.6.1.1
   H2O_H2O + Pyrophosphate_H4O7P2 => 2 Orthophosphate_H3O4P  (cytoplasm)
   Genes: g207331

9. Cytochrome c oxidase subunit I (cox5), EC 1.9.3.1
   4 Proton (energy metabolism) [mitochondria] + 2 Ferrocytochrome c_C42H44FeN8O8S2R4 [mitochondria] + 0.5 Oxygen_O2 [mitochondria] => H2O_H2O [mitochondria] + 2 Ferricytochrome c_C42H44FeN8O8S2R4 [mitochondria] + 4 Proton (energy metabolism) [cytoplasm]
   Genes: (((((g206489 and g207204) and g213247) and g199998) and g175806) and g209100) and g211156

10. Ubiquinol-cytochrome c reductase, EC 1.10.2.2
   4 Proton (energy metabolism) [mitochondria] + 2 Ferricytochrome c_C42H44FeN8O8S2R4 [mitochondria] + Ubiquinol [mitochondria] => Ubiquinone [mitochondria] + 2 Ferrocytochrome c_C42H44FeN8O8S2R4 [mitochondria] + 4 Proton (energy metabolism) [cytoplasm]
   Genes: (((g205553 and g205959) and g57369) and g177548) and g211145

11. NADPH-ferrihemoprotein reductase (cprA), EC 1.6.2.4
   2 Ferricytochrome c_C42H44FeN8O8S2R4 [mitochondria] + NADPH_C21H30N7O17P3 [cytoplasm] => 2 Ferrocytochrome c_C42H44FeN8O8S2R4 [mitochondria] + NADP(+)_C21H28N7O17P3 [cytoplasm]
   Genes: (g54972 or g49744) or g198350

12. Mitochondrial enzyme D-lactate ferricytochrome c oxidoreductase, EC 1.1.2.4
   2 Ferricytochrome c_C42H44FeN8O8S2R4 + D-Lactate => 2 Ferrocytochrome c_C42H44FeN8O8S2R4 + Pyruvate_C3H4O3  (mitochondria)
   Genes: g47113 or g186792

13. Lactic acid dehydrogenase, EC 1.1.2.3
   2 Ferricytochrome c_C42H44FeN8O8S2R4 + L-Lactate => 2 Ferrocytochrome c_C42H44FeN8O8S2R4 + Pyruvate_C3H4O3  (mitochondria)
   Genes: (((g213113 or g45912) or g140694) or g186062) or g211015

14. Proton pumping Mitochondrial NADH dehydrogenase that catalyzes the oxidation of cytosolic NADH, EC 1.6.5.3
   4 Proton (energy metabolism) [mitochondria] + Ubiquinone [mitochondria] + NADH_C21H29N7O14P2 [cytoplasm] => Ubiquinol [mitochondria] + NAD(+)_C21H27N7O14P2 [cytoplasm] + 4 Proton (energy metabolism) [cytoplasm]
   Genes: ((((((((((((((((((g206795 and g55562) and g174046) and g207272) and g54674) and g213396) and g55011) and g37834) and g209689) and g208150) and g52695) and g207707) and g56863) and g208884) and g143222) and g208985) and g199481) and g56704) and g201966) and g201294

15. Respiratory-chain NADH dehydrogenase (nad5, nuo51, nd4L), EC 1.6.5.3
   4 Proton (energy metabolism) [mitochondria] + Ubiquinone [mitochondria] + NADH_C21H29N7O14P2 [mitochondria] => NAD(+)_C21H27N7O14P2 [mitochondria] + Ubiquinol [mitochondria] + 4 Proton (energy metabolism) [cytoplasm]
   Genes: ((((((((((((((((((g206795 and g55562) and g174046) and g207272) and g54674) and g213396) and g55011) and g37834) and g209689) and g208150) and g52695) and g207707) and g56863) and g208884) and g143222) and g208985) and g199481) and g56704) and g201966) and g201294

16. Electron-transferring-flavoprotein dehydrogenase, EC 1.5.5.1
   Ubiquinone + FADH2_C27H35N9O15P2 => Ubiquinol + FAD_C27H33N9O15P2  (mitochondria)
   Genes: g210584

17. NADPH dehydrogenase (quinone) (NADPH oxidase), EC 1.6.99.1
   Ubiquinone [mitochondria] + NADPH_C21H30N7O17P3 [cytoplasm] => Ubiquinol [mitochondria] + NADP(+)_C21H28N7O17P3 [cytoplasm]
   Genes: g39329

18. NADPH oxidase, EC 1.6.3.1
   Oxygen_O2 + NADPH_C21H30N7O17P3 => Hydrogen peroxide_H2O2 + NADP(+)_C21H28N7O17P3  (cytoplasm)
   Genes: g52585

Subsystem: Energy metabolism